A human disease entry

Genes
- GJB2 (gap junction protein beta 2)

Name of this disease: Bart-Pumphrey syndrome
KEGG disease H00706
Category: Congenital malformation

Bart-Pumphrey syndrome is an autosomal dominant disorder characterized by congenital deafness and palmoplantar hyperkeratosis. Patients also display knuckle pads and leukonychia. GJB2, the gene encoding connexin-26, is mutated in the disease.

Classification
- Human diseases in ICD-11 classification > 20 Developmental anomalies > Multiple developmental anomalies or syndromes > LD2H  Syndromic genetic deafness

Cross-references
- ICD-11: LD2H.Y
- MeSH: C537210
- OMIM: 149200

References
- Ramer JC et al. Familial leuconychia, knuckle pads, hearing loss, and palmoplantar hyperkeratosis: an additional family with Bart-Pumphrey syndrome. J Med Genet 31:68-71 (1994) PMID:8151643
- Alexandrino F et al. G59S mutation in the GJB2 (connexin 26) gene in a patient with Bart-Pumphrey syndrome. Am J Med Genet A 136:282-4 (2005) doi:10.1002/ajmg.a.30822
- Richard G et al. Expanding the phenotypic spectrum of Cx26 disorders: Bart-Pumphrey syndrome is caused by a novel missense mutation in GJB2. J Invest Dermatol 123:856-63 (2004) doi:10.1111/j.0022-202X.2004.23470.x
- Lee JR and White TW. Connexin-26 mutations in deafness and skin disease. Expert Rev Mol Med 11:e35 (2009) doi:10.1017/S1462399409001276
